Reaction: NADH + a carboxylate = an aldehyde + NAD(+) + H2O
Not balanced or not checked.

The same reaction in each source database:
- MetaCyc: an aldehyde + NAD+ + H2O => a carboxylate + NADH + 2 H+

Names: aldehyde dehydrogenase (NAD(+))
EC numbers: 1.2.1.3 (aldehyde dehydrogenase (NAD(+)))
Source identifiers: MetaCyc ALDHDEHYDROG-RXN
MetaNetX MNXR146946
